# sperm flagellar protein 1
KEGG ortholog K25614
Symbol: SPEF1

Functional classification
KEGG Orthology (KO) > Brite Hierarchies > Protein families: signaling and cellular processes > Cilium and associated proteins
Cilium and associated proteins > Motile cilia and associated proteins > Sperm associated proteins

Genes in model organisms
Homo sapiens (human): SPEF1
Mus musculus (house mouse): Spef1l, Spef1
Drosophila melanogaster (fruit fly): CG12395, CG16719
Rattus norvegicus (rat): 103691261, Spef1
Danio rerio (zebrafish): spef1

References
Chan SW et al. Spef1, a conserved novel testis protein found in mouse sperm flagella. Gene 353:189-99 (2005) doi:10.1016/j.gene.2005.04.025
